MNXR160661: Transport of PhePheThr, Extracellular

Reaction: PMF (MNXM01) [side 1] + Phenylalanyl-Phenylalaninyl-Threonine (MNXM744840) [side 1] = PMF (MNXM01) [side 2] + Phenylalanyl-Phenylalaninyl-Threonine (MNXM744840) [side 2]
Mass and charge balanced. Transport between compartments.
Compounds:
- PMF (MNXM01; mnx:PMF), H, charge 1, SMILES [H+]
- Phenylalanyl-Phenylalaninyl-Threonine (MNXM744840; biggM:phephethr), C22H27N3O5, charge 0, SMILES C[C@@H](O)[C@@H](NC(=O)[C@H](CC1=CC=CC=C1)NC(=O)[C@H](N)CC1=CC=CC=C1)C(=O)O

The same reaction in each source database:
- BiGG PHEPHETHRt (Transport of PhePheThr, Extracellular): H+ [cytosol] + Phenylalanyl-Phenylalaninyl-Threonine [cytosol] = H+ [extracellular] + Phenylalanyl-Phenylalaninyl-Threonine [extracellular]
- VMH PHEPHETHRt: h [extracellular] + Phenylalanyl-Phenylalaninyl-Threonine [extracellular] => h [cytosol] + Phenylalanyl-Phenylalaninyl-Threonine [cytosol]
